Caption: Thymidine biosynthetic pathway. The steps engineered in this study are indicated by the bold arrows and lines. Components of the catabolism are as follows: pyrA, carbamoylphosphate synthase; pyrBI, aspartate-carbamoyl transferase; pyrC, dihydroorotase; pyrD, dihydroorotate oxidase; pyrE, orotate phosphoribosyltransferase; pyrF, OMP decarboxylase; pyrG, CTP synthetase; pyrH, UMP kinase; TMPase, TMP phosphohydrolase; nrd, nucleotide diphosphate reductase; tdΔI, T4 thymidylate synthase (intron deleted); thyA, thymidylate synthase; dcd, dCTP deaminase; udk, uridine kinase; deoA, thymidine phosphorylase; tdk, thymidine kinase; udp, uridine phosphorylase; dut, deoxyribonucleotide triphosphatase; ndk, nucleotide diphosphate kinase; tmk, TMP kinase; ung, uracil-DNA N-glycosylase; upp, uracil phosphoribosyl-transferase; cdd, cytidine deaminase; codA, cytosine deaminase.
Paper: Fermentative Production of Thymidine by a Metabolically Engineered Escherichia coli Strain . Hyeon Cheol Lee, et al. Appl Environ Microbiol. 2009 Apr;75(8):2423-2432. PMC2675214, F1
Pathway figure: Thymidine biosynthetic pathway
